MNXR176210: RXN-11930.c

Reaction: 4alpha-hydroxymethyl-ergosta-7,24(24(1))-dien-3beta-ol (MNXM10263) + FERROCYTOCHROME-B5 (MNXM726613) + NAD(+) (MNXM8) + H2O (WATER) = NADH (MNXM10) + 24-methylidenelophenol (MNXM1371336) + FERRICYTOCHROME-B5 (MNXM726595) + O2 (MNXM735438)
Not balanced or not checked.
EC numbers: 1.14.13.-

The same reaction in each source database:
- ModelSEED rxn22241 (RXN-11930.c): NADH + O2 + H+ + 24-Methylene lophenol + FERRICYTOCHROME-B5 = H2O + NAD + 4alpha-hydroxymethyl-ergosta-7,24(241)-dien-3beta-ol + FERROCYTOCHROME-B5
